Metabolomic profile in hTim8aMUT SH-SY5Y cells
Function of hTim8a in complex IV assembly in neuronal cells provides insight into pathomechanism underlying Mohr-Tranebjærg syndrome. Yilin Kang, et al. eLife. 2019;8:e48828. PMC6861005, SF5_2

(A) Relative abundances of intracellular metabolites in hTim8aMUT compared to control SH-SY5Y cells (n = 6) were mapped onto metabolic networks using VANTED analysis tool. Each pathway is color-coded as indicated and p-value significant metabolites (p<0.05) are boxed using a thicker, red-coloured border.
